EC 3.4.11.14: cytosol alanyl aminopeptidase

Other names: aminopolypeptidase; arylamidase; cytosol aminopeptidase III; liver aminopeptidase; puromycin-sensitive aminopeptidase; soluble alanyl aminopeptidase
Class: Hydrolases (EC 3.-.-.-) > Acting on peptide bonds (peptidases) (EC 3.4.-.-) > Aminopeptidases (EC 3.4.11.-)
Reaction catalysed:
- Release of an N-terminal amino acid, preferentially alanine, from a wide range of peptides, amides and arylamides
Comments:
- A puromycin-sensitive, cobalt-activated zinc-sialoglycoprotein that is generally cytosolic.
- Multiple forms are widely distributed in mammalian tissues and body fluids.
Cofactors recorded on its proteins: Zn(2+) (5)

Swiss-Prot proteins (5 in 5 organisms):
- Arabidopsis thaliana (Mouse-ear cress): MPA1 (Q8H0S9)
- Caenorhabditis elegans: pam-1 (Q4TT88)
- Homo sapiens (Human): NPEPPS (P55786)
- Mus musculus (Mouse): Npepps (Q11011)
- Oryza sativa subsp. japonica (Rice): Os08g0562700 (B7EA73)
